Complex: TRAF2-TIFA E3 ubiquitin ligase complex
Organism: Homo sapiens
Complex Portal accession: CPX-9741
Assembly: Heterononamer

E3 ubiquitin ligase complex which polyubiquitinaties TRAF6, a required step in NF-kappa-B (P19838) activation. DNA damage-inducesd TIFA phosphorylation at Thr-9 resulting in its enrichment on damaged chromatin. Complex formation then stimulattes ubiquitination of IKBKG (Q9Y6K9), a subunit of the IkappaB kinase complex (CPX-3269).

Properties: TIFA oligomerisation via phosphorylation of Thr-9 occurs by the head-to-tail binding of phosphoarylated Thr-9 and the FHA domain (IPR000253) between the dimers. TRAF6 trimers bind to the three faces along the oligomerisation axis of a phosphorylated TIFA hexamer.

Gene Ontology: ubiquitin ligase complex (GO:0000151); ubiquitin protein ligase activity (GO:0061630); positive regulation of canonical NF-kappaB signal transduction (GO:0043123)

Components:
- TRAF2 (TNF receptor-associated factor 2, UniProt Q12933), 3 copies
- TIFA (TRAF-interacting protein with FHA domain-containing protein A, UniProt Q96CG3), 6 copies

EC: 2.3.2.27
Evidence: physical interaction evidence used in manual assertion (ECO:0000353); intact:EBI-8078616
References: PMID 29581234